Curated chemical-gene interactions, Comparative Toxicogenomics Database
Organism: Rattus norvegicus

Effects on cell and tissue processes:
- the compound inhibits the reaction [Cacodylic Acid results in increased cell death], in Cell Line, Liver, Epithelial Cells (PMID 12018983)

Compound: acivicin (MeSH C006303)
